Organism: Shewanella loihica PV-4
Source: RegPrecise 3
Regulator type: RNA regulatory element
Size: 3 genes in 1 operons
Method: comparative genomics reconstruction; positions are relative to the first gene's start codon

Regulated operons:
- thrA-thrB-thrC. Element: TAATCTCGTAGTAAC... at -155 (score 29.2). Genes: thrA (Shew_1079): Aspartokinase (EC 2.7.2.4) / Homoserine dehydrogenase (EC 1.1.1.3); thrB (Shew_1080): Homoserine kinase (EC 2.7.1.39); thrC (Shew_1081): Threonine synthase (EC 4.2.3.1).

Regulon: Thr_leader regulon
Biological process: Threonine biosynthesis
Regulator family: RF00506
Regulog: Thr_leader - Shewanellaceae
